Equation: an N-acylneuraminate 9-phosphate + H2O = an N-acylneuraminate + phosphate
Left side:
- an N-acylneuraminate 9-phosphate [N-acylneuraminate 9-phosphate(3−)]: CHEBI:57537; formula C10H14NO12PR, charge -3; SMILES *C(=O)N[C@H]1[C@H]([C@H](O)[C@H](O)COP(=O)([O-])[O-])OC(O)(C(=O)[O-])C[C@@H]1O
- H2O [water]: CHEBI:15377; formula H2O, charge 0; SMILES O
Right side:
- an N-acylneuraminate [N-acylneuraminate]: CHEBI:60073; formula C10H15NO9R, charge -1; SMILES *C(=O)N[C@H]1[C@H]([C@H](O)[C@H](O)CO)OC(O)(C(=O)[O-])C[C@@H]1O
- phosphate [hydrogenphosphate]: CHEBI:43474; formula HO4P, charge -2; SMILES O=P([O-])([O-])O
Reaction SMILES (left to right): *C(=O)N[C@@H]1[C@@H](O)CC(O)(C(=O)[O-])O[C@@]1([H])[C@H](O)[C@H](O)COP(=O)([O-])[O-].[H]O[H]>>*C(=O)N[C@@H]1[C@@H](O)CC(O)(C(=O)[O-])O[C@@]1([H])[C@H](O)[C@H](O)CO.O=P([O-])([O-])O
Status: approved, chemically balanced.
General form of 2 reaction(s):
- N-acetylneuraminate 9-phosphate + H2O = N-acetylneuraminate + phosphate (RHEA:80839)
- N-glycoloylneuraminate 9-phosphate + H2O = N-glycoloylneuraminate + phosphate (RHEA:83303)

Literature: PMID:16237198

Enzyme classification: EC 3.1.3.29, N-acylneuraminate-9-phosphatase
Gene Ontology function: GO:0050124 N-acylneuraminate-9-phosphatase activity
Cross-references: MetaCyc N-ACYLNEURAMINATE-9-PHOSPHATASE-RXN; KEGG R02597
Comment: Published in: Jourdian, G.W., Swanson, A., Watson, D. and Roseman, S. N-Acylneuraminic (sialic) acid 9-phosphatase. Methods Enzymol. 8 (1966) 205–208. DOI:10.1016/0076-6879(66)08034-0
Rhea entry RHEA:13057.
